N-Glycan biosynthesis in Yarrowia lipolytica
Subsystem of iYali, a genome-scale metabolic model of Yarrowia lipolytica. It holds 2 reactions and 2 genes.

- CTP + dolichol => CDP + dolichyl phosphate + H+ in the cytoplasm. dolichol kinase (EC 2.7.1.108), encoded by YALI0E18942g. KEGG R01018. Reaction included due to orthology with S. cerevisiae gene, added by getModelFromHomology
- dolichyl phosphate [cytoplasm] + GDP-alpha-D-mannose [cytoplasm] => dolichyl D-mannosyl phosphate [endoplasmic reticulum] + GDP [cytoplasm]. dolichyl-phosphate D-mannosyltransferase (EC 2.4.1.83), encoded by YALI0D06281g. KEGG R01009. Reaction included due to orthology with S. cerevisiae gene